EC 1.1.1.188: prostaglandin-F synthase

Other names: PGD2 11-ketoreductase; PGF synthetase; prostaglandin 11-ketoreductase; prostaglandin-D2 11-ketoreductase; prostaglandin-D2 11-reductase; prostaglandin-D2 ketoreductase; prostaglandin-F synthetase
Class: Oxidoreductases (EC 1.-.-.-) > Acting on the CH-OH group of donors (EC 1.1.-.-) > With NAD(+) or NADP(+) as acceptor (EC 1.1.1.-)
Reaction catalysed:
- prostaglandin F2alpha + NADP(+) = prostaglandin D2 + NADPH + H(+)
Rhea reactions: prostaglandin F2alpha + NADP(+) = prostaglandin D2 + NADPH + H(+) (RHEA:10140)
Comments:
- Reduces prostaglandin D2 and prostaglandin H2 to prostaglandin F2; prostaglandin D2 is not an intermediate in the reduction of prostaglandin H2.
- Also catalyzes the reduction of a number of carbonyl compounds, such as 9,10-phenanthroquinone and 4-nitroacetophenone.

Swiss-Prot proteins (3 in 3 organisms):
- Bos taurus (Bovine): AKR1C3 (P05980)
- Homo sapiens (Human): AKR1C3 (P42330)
- Pongo abelii (Sumatran orangutan) (Pongo pygmaeus abelii): AKR1C3 (Q5R7C9)
